Guanosine
Canis lupus familiaris, Comparative Toxicogenomics Database, MeSH D006151

Effects on cell and tissue processes:
- Guanosine inhibits the reaction [favipiravir results in increased negative regulation of viral process], in Madin Darby Canine Kidney Cells (PMID 15728892)
- Guanosine inhibits the reaction [Ribavirin results in increased negative regulation of viral process], in Madin Darby Canine Kidney Cells (PMID 15728892)
